Organism: Homo sapiens
Source: CollecTRI2
Regulator class: candidate transcription cofactor
Content: signed links from curated resources and from text mining of abstracts (ExTRI2); counts in brackets are statements of an increase or a decrease

Activated targets (1):
- TEKT3 (tektin 3): ExTRI2; PMID 37709195

Regulator: CCDC38 (coiled-coil domain containing 38)
